Category: Transient Ischemic Attack, Anterior Circulation
Organism: Homo sapiens
Source: DisGeNet, disease

Members (10):
ADORA1, BAD, C3, CASP9, CYCS, HTRA2, ILK, NDRG2, SOD1, SOD2